MNXR196079: 4-hydroxycinnamoyl-CoA:pelargonidin-3-O-glucoside 6''-O-acyltransferase

Reaction: (E)-4-coumaroyl-CoA (MNXM1363816) + pelargonidin 3-O-beta-D-glucoside (MNXM1368463) + H(+) (MNXM1) = pelargonidin 3-(6-p-coumaroyl)glucoside (MNXM1368817) + CoA (MNXM727276)
Mass and charge balanced.
Compounds:
- (E)-4-coumaroyl-CoA (MNXM1363816; chebi:85008), C30H38N7O18P3S, charge -4, SMILES CC(C)(COP(=O)([O-])OP(=O)([O-])OC[C@H]1O[C@@H](N2C=NC3=C2N=CN=C3N)[C@H](O)[C@@H]1OP(=O)([O-])[O-])[C@@H](O)C(=O)NCCC(=O)NCCSC(=O)/C=C/C1=CC=C(O)C=C1
- pelargonidin 3-O-beta-D-glucoside (MNXM1368463; chebi:144778), C21H20O10, charge 0, SMILES [O-]C1=C2C=C(O[C@@H]3O[C@H](CO)[C@@H](O)[C@H](O)[C@H]3O)C(C3=CC=C(O)C=C3)=[O+]C2=CC(O)=C1
- H(+) (MNXM1; mnx:PROTON), H, charge 1, SMILES [H+]
- pelargonidin 3-(6-p-coumaroyl)glucoside (MNXM1368817; chebi:80475), C30H27O12, charge 1, SMILES O=C(/C=C/C1=CC=C(O)C=C1)OC[C@H]1O[C@@H](OC2=CC3=C(O)C=C(O)C=C3[O+]=C2C2=CC=C(O)C=C2)[C@H](O)[C@@H](O)[C@@H]1O
- CoA (MNXM727276; chebi:57287), C21H32N7O16P3S, charge -4, SMILES CC(C)(COP(=O)([O-])OP(=O)([O-])OC[C@H]1O[C@@H](N2C=NC3=C2N=CN=C3N)[C@H](O)[C@@H]1OP(=O)([O-])[O-])[C@@H](O)C(=O)NCCC(=O)NCCS
EC numbers: 2.3.1; 2.3.1.215 (anthocyanidin 3-O-glucoside 6''-O-acyltransferase)

The same reaction in each source database:
- KEGG R07927 (4-hydroxycinnamoyl-CoA:pelargonidin-3-O-glucoside 6''-O-acyltransferase): Pelargonidin 3-O-glucoside + p-Coumaroyl-CoA <=> Pelargonidin 3-(6-p-coumaroyl)glucoside + CoA
- MetaCyc RXN-7998: (E)-4-coumaroyl-CoA + pelargonidin-3-O-beta-D-glucoside => pelargonidin 3-O-beta-D-(4-coumaroyl)glucoside + coenzyme A
